Curated chemical-gene interactions, Comparative Toxicogenomics Database
Organism: Homo sapiens

Interactions in context:
- BMPER gene SNP affects the susceptibility to the compound (PMID 18438686)
- C9 gene SNP affects the susceptibility to the compound (PMID 18438686)
- NAV3 gene SNP affects the susceptibility to the compound (PMID 18438686)
- TTC9 gene SNP affects the susceptibility to the compound (PMID 18438686)

Compound: Opiate Alkaloids (MeSH D053610)
